Dimethoate degradation pathway—adapted and re-drawn from [93,136]
Microbiology and Biochemistry of Pesticides Biodegradation. José Roberto Guerrero Ramírez, et al. Int J Mol Sci. 2023 Nov;24(21). PMC10649977, F12

Dimethoate degradation pathway—adapted and re-drawn from [93,136]. (A) Dimethoate degradation via omethoate. (B) Dimethoate degradation via carboxylation

Text mining of the figure suggests these Homo sapiens genes: LRP5, SMS, TBX4, SEPHS1, PDSS1, TH, LPO, SYNPR, OFCC1
